# BglR regulon

Organism: Sphingopyxis alaskensis RB2256
Source: RegPrecise 3
Regulator type: Transcription factor
Regulation mode: repressor
Size: 9 genes in 2 operons
Method: comparative genomics reconstruction; positions are relative to the first gene's start codon

Regulated operons:
- bglX. Site: AAATGAGAACGTTCACAAGA at -35 (score 6). Genes: bglX (Sala_1511): Beta-glucosidase (EC 3.2.1.21).
- omp(Bgl)-thl1-sapC-Sala_0917-thl2-bglA-bglR-bglT. Sites: CGAAGTGAACGTTATCATTT at -84 (score 5.3); TTACGTGAACGTTCACAATC at -66 (score 6). Genes: omp(Bgl) (Sala_0914): TonB-dependent outer membrane transporter for beta-glucosides; thl1 (Sala_0915): tryptophan halogenase, putative; sapC (Sala_0916): Peptide transport system permease protein sapC (TC 3.A.1.5.5); Sala_0917: Pass1-related protein; thl2 (Sala_0918): tryptophan halogenase, putative; bglA (Sala_0919): Glucan endo-1,3-beta-D-glucosidase; bglR (Sala_0920): Transcriptional regulator of beta-glucoside utilization, LacI family; bglT (Sala_0921): Putative beta-glucoside permease, MFS superfamily.

Biological process: Beta-glucosides utilization
Effector: Beta-glucoside; Glucose
Regulator family: LacI
Regulator locus tag: Sala_0920
Regulog: BglR - Sphingomonadales
